# Serum paraoxonase/arylesterase 1 (PON1, UniProt P27169)

Organism: Homo sapiens
Cofactors: 4 Calcium
EC: 3.1.1.2; 3.1.1.81; 3.1.8.1
Copies in the complex: 2

## Function
Hydrolyzes the toxic metabolites of a variety of organophosphorus insecticides. Capable of hydrolyzing a broad spectrum of organophosphate substrates and lactones, and a number of aromatic carboxylic acid esters. Mediates an enzymatic protection of low density lipoproteins against oxidative modification and the consequent series of events leading to atheroma formation.

## Reactions catalysed
2-Oxoclopidogrel => Active Metabolite of Clopidogrel
2-Oxoticlopidine => 2-Oxoticlopidine endo-thiol metabolite